Trans-aconitate 2-methyltransferase (tam, b1519, UniProt P76145)

Organism: Escherichia coli K-12 MG1655
EC: 2.1.1.144
Location: Cytoplasm
General function: Involved in trans-aconitate 2-methyltransferase activity
Specific function: Catalyzes the S-adenosylmethionine monomethyl esterification of trans-aconitate at high affinity and of cis- aconitate, isocitrate, and citrate at lower velocities and affinities

Metabolites:
(E)-3-(Methoxycarbonyl)pent-2-enedioate; E-3-Carboxy-2-pentenedioate 6-methyl ester; S-Adenosylhomocysteine; S-Adenosylmethionine; trans-Aconitic acid

Gene Ontology:
Function: catalytic activity; methyltransferase activity; transferase activity; transferase activity, transferring one-carbon groups
Process: metabolic process

References:
PMID 9278503, PMID 10224113, PMID 16738553